Reaction: CoA_biomass (MNXM499653) = CoA (MNXM727276)
Not balanced or not checked.
Compounds:
- CoA_biomass (MNXM499653; seedM:cpd29758)
- CoA (MNXM727276; chebi:57287), C21H32N7O16P3S, charge -4, SMILES CC(C)(COP(=O)([O-])OP(=O)([O-])OC[C@H]1O[C@@H](N2C=NC3=C2N=CN=C3N)[C@H](O)[C@@H]1OP(=O)([O-])[O-])[C@@H](O)C(=O)NCCC(=O)NCCS

The same reaction in each source database:
- ModelSEED: CoA = CoA_biomass

Names: R_V0008

Source identifiers: ModelSEED rxn31153
MetaNetX MNXR179693
